Pathway figure: NADH/NAD+ Redox Imbalance and Diabetic Kidney Disease
Paper: NADH/NAD+ Redox Imbalance and Diabetic Kidney Disease. Liang-Jun Yan. Biomolecules. 2021 May;11(5):730. PMC8153586, F2

Caption: The polyol pathway. This pathway contains two reactions. The first reaction converting glucose to sorbitol is catalyzed by aldose reductase. This enzyme is rate-limiting for the whole pathway. The second reaction converting sorbitol to fructose is catalyzed by sorbitol dehydrogenase. The final products are NADH and fructose, and sorbitol is an intermediate product. Note that NADPH is consumed by aldose reductase in the first reaction. Additionally, accumulation of sorbitol in the kidney could cause osmotic problems for nephrons [,].
